Tamoxifen metabolism
Homo sapiens pathway, WikiPathways WP691
Classified as: estrogen-receptor positive breast cancer; xenobiotic metabolic pathway; breast cancer pathway

Tamoxifen (TMX), sold under the brand name Nolvadex among others, is a medication that is used to prevent breast cancer in women and treat breast cancer in women and men.[1] It is also being studied for other types of cancer[1]. Tamoxifen is currently used for the treatment of both early and advanced estrogen receptor (ER)-positive (ER+) breast cancer in pre- and post-menopausal women[2]. Additionally, it is the most common hormone treatment for male breast cancer.

[1]: https://www.cancer.gov/about-cancer/treatment/drugs/tamoxifencitrate
[2]: Jordan, V. Craig. "A current view of tamoxifen for the treatment and prevention of breast cancer." British journal of pharmacology 110.2 (1993): 507-517.

Interactions (the order is not curated; it follows the arrows of the diagram):
1. SSRI inhibits CYP2D6
2. PAPS leads to PAP
3. alpha-hydroxytamoxifen leads to Metabolite (catalysed by SULT2A1)
4. Tamoxifen-N-oxide leads to trans-tamoxifen (catalysed by CYP2A6:CYP1A2:CYP2C9:CYP2E1:CYP2C19:CYP1A1:CYP2D6:CYP2C8:CYP3A4 complex)
5. trans-tamoxifen leads to alpha-hydroxytamoxifen (catalysed by CYP3A4)
6. trans-tamoxifen leads to Tamoxifen-N-oxide (catalysed by (FMO1, FMO3))
7. trans-tamoxifen leads to tamoxifen-N-glucuronide (catalysed by UGT1A4)
8. trans-tamoxifen leads to N-desmethyltamoxifen (catalysed by CYP3A5:CYP3A4 complex)
9. trans-tamoxifen leads to trans-4-hydroxytamoxifen (catalysed by CYP2D6, (CYP2C9, CYP2C19, CYP3A4))
10. N-desmethyltamoxifen leads to alpha-hydroxy-N-desmethyltamoxifen (catalysed by CYP3A4)
11. N-desmethyltamoxifen leads to N,N-didesmethyltamoxifen (catalysed by CYP3A4)
12. N-desmethyltamoxifen leads to 4-hydroxy-N-desmethyltamoxifen (catalysed by CYP2D6)
13. N,N-didesmethyltamoxifen leads to deamino-hydroxytamoxifen
14. deamino-hydroxytamoxifen leads to Alcohol metabolism (dashed line)
15. 4-hydroxy-N-desmethyltamoxifen <-> cis-4-hydroxy-N-desmethyltamoxifen
16. 4-hydroxy-N-desmethyltamoxifen inhibits MCF-7 cell proliferation
17. 4-hydroxy-N-desmethyltamoxifen leads to trans-N-desmethyltamoxifen-O-glucuronide
18. cis-4-hydroxy-N-desmethyltamoxifen leads to cis-N-desmethyltamoxifen-O-glucuronide
19. trans-4-hydroxytamoxifen leads to trans-4-hydroxytamoxifen-N-glucuronide (catalysed by UGT1A4)
20. trans-4-hydroxytamoxifen <-> cis-4-hydroxytamoxifen (catalysed by CYP2C19:CYP1B1:CYP2D6 complex)
21. trans-4-hydroxytamoxifen leads to 4-hydroxy-N-desmethyltamoxifen (catalysed by CYP3A4:CYP3A5 complex)
22. trans-4-hydroxytamoxifen inhibits MCF-7 cell proliferation
23. trans-4-hydroxytamoxifen leads to trans-tamoxifen-4-O-glucuronide (catalysed by UGT1A10:UGT2B7:UGT1A8 complex)
24. trans-4-hydroxytamoxifen leads to trans-4-Sulfoxytamoxifen (catalysed by SULT2A1:SULT1E1:SULT1A1 complex)
25. cis-4-hydroxytamoxifen leads to cis-4-hydroxytamoxifen-N-glucuronide (catalysed by UGT1A4)
26. cis-4-hydroxytamoxifen leads to cis-tamoxifen-4-O-glucuronide (catalysed by UGT2B15)
27. cis-4-hydroxytamoxifen leads to trans-4-Sulfoxytamoxifen (catalysed by SULT2A1:SULT1A1:SULT1E1 complex)

Genes and proteins (21): CYP2D6, CYP2A6, SULT2A1, CYP2C9, CYP3A5, CYP2C19, CYP3A4, UGT1A10, CYP1A2, UGT2B7, SULT1E1, SULT1A1, FMO1, CYP2E1, FMO3, UGT1A4, CYP1B1, UGT1A8, CYP1A1, CYP2C8, UGT2B15

Metabolites: Tamoxifen-N-oxide (PubChem-compound 3033895), cis-4-hydroxytamoxifen (PubChem-compound 449459), SSRI (CHEBI:50949), trans-4-hydroxytamoxifen-N-glucuronide, alpha-hydroxy-N-desmethyltamoxifen (PubChem-compound 10474509), PAP (HMDB0000061), cis-4-hydroxy-N-desmethyltamoxifen, tamoxifen-N-glucuronide (PubChem-compound 5460873), PAPS (PubChem-compound 10214), trans-4-Sulfoxytamoxifen, 4-hydroxy-N-desmethyltamoxifen (PubChem-compound 3035980), trans-tamoxifen (HMDB0014813), deamino-hydroxytamoxifen (PubChem-compound 3033897), alpha-hydroxytamoxifen (HMDB0060585), N,N-didesmethyltamoxifen (PubChem-compound 3036172), Metabolite (CHEBI:25212), cis-4-hydroxytamoxifen-N-glucuronide, cis-tamoxifen-4-O-glucuronide, trans-tamoxifen-4-O-glucuronide, trans-N-desmethyltamoxifen-O-glucuronide, trans-4-hydroxytamoxifen (PubChem-compound 5352135), N-desmethyltamoxifen (PubChem-compound 3032890), cis-N-desmethyltamoxifen-O-glucuronide

Diagram labels: Sulfation; Main pathway; Deamination; Alternate pathway
References:
- Jordan VC (1993) Fourteenth Gaddum Memorial Lecture. A current view of tamoxifen for the treatment and prevention of breast cancer. Br J Pharmacol. PMID 8242225
- Lazarus P et al. (2009) Potential role of UGT pharmacogenetics in cancer treatment and prevention: focus on tamoxifen. Ann N Y Acad Sci. PMID 19250197
- Kaku T et al. (2004) Quaternary ammonium-linked glucuronidation of tamoxifen by human liver microsomes and UDP-glucuronosyltransferase 1A4. Biochem Pharmacol. PMID 15135306
- Jordan VC (2007) Chemoprevention of breast cancer with selective oestrogen-receptor modulators. Nat Rev Cancer. PMID 17186017
- Ogura K et al. (2006) Quaternary ammonium-linked glucuronidation of trans-4-hydroxytamoxifen, an active metabolite of tamoxifen, by human liver microsomes and UDP-glucuronosyltransferase 1A4. Biochem Pharmacol. PMID 16480962
- Jordan VC (2007) New insights into the metabolism of tamoxifen and its role in the treatment and prevention of breast cancer. Steroids. PMID 17765940